Other function in Bacillus subtilis subsp. subtilis str. 168
Subsystem of iYO844, a genome-scale metabolic model of Bacillus subtilis subsp. subtilis str. 168. It holds 12 reactions and 15 genes.

1. Dipicolinate synthase (26DPAi), EC 1.3.1
   2,3-Dihydrodipicolinate + NAD+ -> Dipicolinate + H+ + NADH  (cytosol)
   Genes: spoVFA [BSU16730] and spoVFB [BSU16740]

2. Beta lactamase (BLACT), EC 3.5.2.6
   H2O + Penicillin <-> H+ + Penicilloic acid  (cytosol)
   Genes: penP [BSU18800] or ybxI [BSU02090]

3. Catalase (CAT), EC 1.11.1.21, 1.11.1.6
   2 Hydrogen peroxide -> 2 H2O + O2  (cytosol)
   Genes: katA [BSU08820] or katE [BSU39050] or katX [BSU38630]

4. Choline dehydrogenase  FAD dependent (CHOLD2), EC 1.1.99.1
   Choline + FAD -> Betaine aldehyde + FADH2  (cytosol)
   Genes: gbsB [BSU31050]

5. Betaine-aldehyde dehydrogenase (BETALDHx), EC 1.2.1.8
   Betaine aldehyde + H2O + NAD+ -> Glycine betaine + 2 H+ + NADH  (cytosol)
   Genes: gbsA [BSU31060]

6. HCO3 equilibration reaction (HCO3E), EC 4.2.1.1
   CO2 + H2O <-> H+ + Bicarbonate  (cytosol)

7. Glutamyl-tRNA synthetase (GLUTRS), EC 6.1.1.17, 6.1.1.24
   ATP + L-Glutamate + TRNA (Glu) -> AMP + L-Glutamyl-tRNA(Glu) + Diphosphate  (cytosol)
   Genes: gltX [BSU00920]

8. Glutathione peroxidase (GTHPe), EC 1.11.1.9
   2 Reduced glutathione + Hydrogen peroxide <-> Oxidized glutathione + 2 H2O  (extracellular space)
   Genes: bsaA [BSU21900]

9. Methionyl-tRNA synthetase (METTRS), EC 6.1.1.10
   ATP + L-Methionine + TRNA(Met) -> AMP + L-Methionyl-tRNA (Met) + Diphosphate  (cytosol)
   Genes: metS [BSU00380]

10. Methionyl tRNA formyltransferase (FMETTRS_1), EC 2.1.2.9
   10-Formyltetrahydrofolate + L-Methionyl-tRNA (Met) -> N-Formylmethionyl-tRNA + 5,6,7,8-Tetrahydrofolate  (cytosol)
   Genes: fmt [BSU15730]

11. Penicillin acylase (PENCAC)
   H2O + H+ + Penicillin -> 6 Aminopenicillanate + Formate  (cytosol)
   Genes: yxeI [BSU39540]

12. Superoxide dismutase (SPODM), EC 1.15.1.1
   2 H+ + 2 Superoxide anion <-> Hydrogen peroxide + O2  (cytosol)
   Genes: sodA [BSU25020]